L-leucine biosynthesis in Maricaulis maris (strain MCS10) (Caulobacter maris)

Class: Amino-acid biosynthesis

Sub-pathway: L-leucine from 3-methyl-2-oxobutanoate
Step 2 of 4: 3-isopropylmalate dehydratase large subunit, gene leuC (Mmar10_0285), UniProt Q0AT09, EC 4.2.1.33
  (2R,3S)-3-isopropylmalate = (2S)-2-isopropylmalate [RHEA:32287]
  Cofactors: [4Fe-4S] cluster
  Function: Catalyzes the isomerization between 2-isopropylmalate and 3-isopropylmalate, via the formation of 2-isopropylmaleate.
  Evidence for the pathway: by sequence model
